Compound: Tectorigenin
KEGG compound C10534

Properties
Formula: C16H12O6
Exact mass: 300.0634
Mol weight: 300.26

Classification
Lipids > PK  Polyketides > PK12 Flavonoids > PK1205 Isoflavonoids
Phytochemical compounds > Flavonoids > Isoflavonoids > Isoflavones

Cross-references
CAS: 548-77-6
PubChem: 12717
LIPIDMAPS: LMPK12050385
KNApSAcK: C00002577
PDB-CCD: R0U[PDBj]
NIKKAJI: J6.452A
